MNXR170453: reaction in the MetaNetX namespace

Reaction: 2 Fe(II)-[cytochrome b5] (MNXM1090125) + 4,4-dimethyl-5alpha-cholest-7-en-3beta-ol (MNXM728180) + O2 (MNXM735438) = 2 Fe(III)-[cytochrome b5] (MNXM1090126) + 4alpha-hydroxymethyl-4beta-methyl-5alpha-cholest-7-en-3beta-ol (MNXM1370954) + H2O (WATER)
Not balanced or not checked.
Compounds:
- Fe(II)-[cytochrome b5] (MNXM1090125; rheaG:10438)
- 4,4-dimethyl-5alpha-cholest-7-en-3beta-ol (MNXM728180; chebi:16455), C29H50O, charge 0, SMILES CC(C)CCC[C@@H](C)[C@H]1CC[C@H]2C3=CC[C@H]4C(C)(C)[C@@H](O)CC[C@]4(C)[C@H]3CC[C@]12C
- O2 (MNXM735438; chebi:15379), O2, charge 0, SMILES O=O
- Fe(III)-[cytochrome b5] (MNXM1090126; rheaG:10439)
- 4alpha-hydroxymethyl-4beta-methyl-5alpha-cholest-7-en-3beta-ol (MNXM1370954; chebi:146140), C29H50O2, charge 0, SMILES CC(C)CCC[C@@H](C)[C@H]1CC[C@H]2C3=CC[C@H]4[C@](C)(CO)[C@@H](O)CC[C@]4(C)[C@H]3CC[C@]12C
- H2O (WATER; mnx:WATER), H2O, charge 0, SMILES [H]O[H]

The same reaction in each source database:
- Rhea 55224: 4,4-dimethyl-5alpha-cholest-7-en-3beta-ol + 2 Fe(II)-[cytochrome b5] + O2 + 2 H(+) = 4alpha-hydroxymethyl-4beta-methyl-5alpha-cholest-7-en-3beta-ol + 2 Fe(III)-[cytochrome b5] + H2O
